pdgfra (ZFIN:ZDB-GENE-990415-208)
Organism: Danio rerio
Type: Gene Ontology causal activity model

Annotated activities:
- pdgfra acts causally upstream of or within cardioblast cell midline fusion [PMID 28167492]
- pdgfra acts causally upstream of or within embryonic neurocranium morphogenesis [PMID 26971580]
- pdgfra acts causally upstream of or within neural crest cell migration [PMID 28394883]
- pdgfra acts causally upstream of or within cardiac muscle progenitor cell migration to the midline involved in heart field formation [PMID 28098558]
- pdgfra acts causally upstream of or within heart development [PMID 28167492]
- pdgfra acts causally upstream of or within cerebellum vasculature development [PMID 25250569]
- pdgfra acts causally upstream of or within regulation of hematopoietic progenitor cell differentiation [PMID 28394883]
- pdgfra acts causally upstream of or within roof of mouth development [PMID 23861062]
- pdgfra acts causally upstream of or within embryonic cranial skeleton morphogenesis [PMID 23861062]